SynGO synapse annotation of PPP1R9A
Organism: Macaca mulatta
Type: Gene Ontology causal activity model
Rationale: Neurabin-1 labelling mainly in spines (Fig2A and C) but also synaptic terminals (Fig 2D and E) and glia processes (Fig2G). This is quantified in Fig3 for both Neurabin-1 and Neurabin-2 (Spinophilin), both proteins are prodominantly present in the spine and also found in glia, while only Neurabin-1 is also found in synaptic terminals, not Neurabin-2 (Spinophilin). Neurobin-1 in the spine is mainly found in the PSD and the area in close proximity of the PSD (fig6 and Fig7).. Experimental description: Macaque monkey : "These experiments were performed on PFC (Walker's area 9) obtained from 9 young adult macaque monkeys" found in materials and methods.

Annotated activities:
1. activity of PPP1R9A [electron microscopy, immunodetection assay: PMID 15217898]
   occurs in: postsynaptic density (part of neocortex) [PMID 15217898]

Gene products: PPP1R9A